Reaction: 3-Phosphonopyruvate <-> CO2 + 2-Phosphonoacetaldehyde (SABIO-RK)
Pathways: Biosynthesis of secondary metabolites; Biosynthesis of various secondary metabolites - part 2; Metabolic pathways; Microbial metabolism in diverse environments; Phosphonate and phosphinate metabolism
KEGG Reaction: R04053
MetaNetX Reaction: MNXR108622
Rhea Reaction: 20769
MetaCyc Reaction: 4.1.1.82-RXN

Bacteroides fragilis: phosphonopyruvate decarboxylase (EC 4.1.1.82).
  - 3-Phosphonopyruvate => 2-Phosphonoacetaldehyde + CO2; rate law Michaelis-Menten; recombinant; pH 7.3, 25 °C; concentration(unknown compound) 2e-08 M, Km(3-Phosphonopyruvate) 3.2e-06 ± 2e-07 M, kcat 10.2 ± 0.3 s^-1, concentration(3-Phosphonopyruvate) 1e-06 to 3.2e-05 M
  - 3-Phosphonopyruvate => 2-Phosphonoacetaldehyde + CO2; rate law Michaelis-Menten; recombinant; pH 7.3, 25 °C; concentration(Mn2+) 0 to 0.005 M, kcat 10.2 ± 0.3 s^-1, Km(Mn2+) 1.3e-05 ± 1e-06 M, concentration(3-Phosphonopyruvate) 5e-05 M, concentration(unknown compound) 2e-08 M
  - 3-Phosphonopyruvate => 2-Phosphonoacetaldehyde + CO2; rate law Michaelis-Menten; recombinant; pH 7.3, 25 °C; concentration(Ca2+) 0 to 0.005 M, Km(Ca2+) 7.8e-05 ± 6e-06 M, concentration(unknown compound) 2e-08 M, concentration(3-Phosphonopyruvate) 5e-05 M, kcat 9.3 ± 0.2 s^-1
  - 3-Phosphonopyruvate => CO2 + 2-Phosphonoacetaldehyde; rate law Michaelis-Menten; recombinant; pH 7.3, 25 °C; concentration(3-Phosphonopyruvate) 5e-05 M, kcat 9.7 ± 0.3 s^-1, Km(Thiamine diphosphate) 1.3e-05 ± 2e-06 M, concentration(unknown compound) 2e-08 M
  - 3-Phosphonopyruvate => 2-Phosphonoacetaldehyde + CO2; rate law Competitive inhibition; recombinant; pH 7, 25 °C; Ki(3-Sulfopyruvate) 0.0002 ± 2e-05 M, Km(3-Phosphonopyruvate) 3.2e-06 ± 2e-07 M, concentration(3-Phosphonopyruvate) 1e-06 to 3.2e-05 M, kcat 10.2 ± 0.3 s^-1
Bacteroides fragilis: phosphonopyruvate decarboxylase (EC 4.1.1.82). Source: The Phosphonopyruvate decarboxylase from Bacteroides fragilis (PMID 12904299).
  - 3-Phosphonopyruvate => 2-Phosphonoacetaldehyde + CO2
  - 3-Phosphonopyruvate => 2-Phosphonoacetaldehyde + CO2; activated by Mg2+; rate law Michaelis-Menten; recombinant; pH 7.3, 25 °C; concentration(3-Phosphonopyruvate) 5e-05 M, concentration(Mg2+) 0 to 0.005 M, Km(Mg2+) 8.2e-05 ± 8e-06 M, concentration(unknown compound) 2e-08 M, kcat 8.7 ± 0.2 s^-1
  - 3-Phosphonopyruvate => CO2 + 2-Phosphonoacetaldehyde; rate law pH dependence; recombinant; pH 6, 25 °C; concentration(unknown compound) 2e-08 M, pKa 8.5 ± 0.1, pKa 6.1 ± 0.1, pH 6 to 8.7, concentration(3-Phosphonopyruvate) 5e-05 M, kcat 10.2 ± 0.3 s^-1